MNXR196223: R08837

Reaction: 4-(L-Alanin-3-yl)-2-hydroxy-cis,cis-muconate 6-semialdehyde (MNXM1368751) + H(+) (MNXM1) = betalamic acid (MNXM732452) + H2O (WATER)
Mass and charge balanced.
Compounds:
- 4-(L-Alanin-3-yl)-2-hydroxy-cis,cis-muconate 6-semialdehyde (MNXM1368751; seedM:cpd02914), C9H10NO6, charge -1, SMILES [NH3+][C@@H](CC(=CC(=O)C(=O)[O-])CC=O)C(=O)[O-]
- H(+) (MNXM1; mnx:PROTON), H, charge 1, SMILES [H+]
- betalamic acid (MNXM732452; chebi:27483), C9H9NO5, charge 0, SMILES O=C/C=C1/C=C(C(=O)O)N[C@H](C(=O)O)C1
- H2O (WATER; mnx:WATER), H2O, charge 0, SMILES [H]O[H]

The same reaction in each source database:
- ModelSEED rxn15815 (R08837): 4-(L-Alanin-3-yl)-2-hydroxy-cis,cis-muconate 6-semialdehyde = H2O + Betalamic acid
